Drug: Mobocertinib (USAN/INN)
KEGG drug D12001

Properties
- Formula: C32H39N7O4
- Exact mass: 585.3064
- Mol weight: 585.70

Efficacy
- Antineoplastic, Receptor tyrosine kinase inhibitor

Targets
- EGFR

Pathways of the targets
- MAPK signaling pathway (hsa04010)
- ErbB signaling pathway (hsa04012)
- Pathways in cancer (hsa05200)

Metabolism
- Enzyme: CYP3A

Class
- Antineoplastic
- DG01918  Tyrosine kinase inhibitor
- DG01917  Receptor tyrosine kinase inhibitor
- Metabolizing enzyme substrate
- DG01633  CYP3A/CYP3A4 substrate

Classification
- Anatomical Therapeutic Chemical (ATC) classification > L ANTINEOPLASTIC AND IMMUNOMODULATING AGENTS > L01 ANTINEOPLASTIC AGENTS > L01E PROTEIN KINASE INHIBITORS > L01EB Epidermal growth factor receptor (EGFR) tyrosine kinase inhibitors > L01EB10 Mobocertinib
- Drug groups > Antineoplastic > DG01918  Tyrosine kinase inhibitor > DG01917  Receptor tyrosine kinase inhibitor > DG03148  Mobocertinib
- Drug groups > Metabolizing enzyme substrate > DG01633  CYP3A/CYP3A4 substrate > DG03148  Mobocertinib
- Target-based classification of drugs > Protein kinases > Receptor tyrosine kinases (RTK) > EGFR family > EGFR
- Drug metabolizing enzymes and transporters [br08309.html] > Drug metabolizing enzymes

Comment
- ATC code: L01EB10
- Chemical structure group: DG03148

Cross-references
- CAS: 1847461-43-1
- PubChem: 497620414
